Pathway figure: Expanding the Clinical and Metabolic Phenotype of DPM2 deficient Congenital Disorders of Glycosylation
Paper: Expanding the Clinical and Metabolic Phenotype of DPM2 deficient Congenital Disorders of Glycosylation. Silvia Radenkovic, et al. Mol Genet Metab. ;132(1):27-37. PMC7855207, F1
Candidate Homo sapiens genes, from OCR of the figure and alias matching: DPM1, DPM2, DPM3
Candidate Mus musculus genes, from OCR of the figure and alias matching: Dpm1, Dpm2, Dpm3

Caption: Simplified presentation of the role of DPMS (DPM1, DPM2, DPM3 complex) in N-glycosylation pathway. Abbreviations: DPMS-Dolichol Phosphate Mannose Synthase; DPM1- Dolichol phosphate mannose synthase subunit 1; DPM2- Dolichol Phosphate Mannose Synthase Subunit 2; DPM3- Dolichol Phosphate Mannose Synthase Subunit 3; GDP- Guanosine Diphosphate; P-Phosphate.
